Pathway figure: Mitochondrial quality control mechanisms as molecular targets in cardiac ageing
Paper: Mitochondrial quality control mechanisms as molecular targets in cardiac ageing. Anna Picca, et al. Nat Rev Cardiol. 2018 Sep;15(9):543-554. PMC6283278, Fig. 3 |
Candidate Homo sapiens genes, from OCR of the figure and alias matching: IGF1, AKT1, RHEB, ULK1, TFEB

Caption: Cardiomyocyte energy status regulates autophagy via metabolic signalling. Under substrate deficit conditions or oxidative stress, decreased ATP levels stimulate 5′-AMP-activated protein kinase (AMPK) activity and, therefore, autophagy via activation of serine/threonine-protein kinase ULK1 and downstream apoptosis regulator BCL-2 and beclin 1 through inhibition of autophagy suppressors (such as mechanistic target of rapamycin complex 1 (mTORC1)). At the same time, growth or cell survival stimuli activate insulin or insulin-like growth factor I (IGF1) signalling in cardiomyocytes, leading to the induction of the insulin–RACα serine/threonine-protein kinase (AKT1) pathway. Activation of GTP-binding protein RHEB results in inhibition of autophagy by autophagy suppressors (primarily mTORC1) and transcription factors related to lysosomal biogenesis (such as transcription factor EB (TFEB)). ROS, reactive oxygen species.
